MNXR131662: S-methyl-5'-thioadenosine phosphorylase

Reaction: 5-(methylsulfanyl)-alpha-D-ribose 1-phosphate (MNXM1363840) + 7-Deazaadenine (MNXM166671) = 5'-Deoxy-5'-(methylthio)-7-deazaadenosine (MNXM166497) + phosphate (MNXM9)
Not balanced or not checked.
Compounds:
- 5-(methylsulfanyl)-alpha-D-ribose 1-phosphate (MNXM1363840; chebi:58533), C6H11O7PS, charge -2, SMILES CSC[C@H]1O[C@H](OP(=O)([O-])[O-])[C@H](O)[C@@H]1O
- 7-Deazaadenine (MNXM166671; sabiorkM:28240), C6H6N4, charge 0, SMILES NC1=C2C=CN=C2NC=N1
- 5'-Deoxy-5'-(methylthio)-7-deazaadenosine (MNXM166497; sabiorkM:28241)
- phosphate (MNXM9; chebi:43474), HO4P, charge -2, SMILES [H]OP(=O)([O-])[O-]
EC numbers: 2.4.2.28 (S-methyl-5'-thioadenosine phosphorylase)

The same reaction in each source database:
- SABIO-RK 12994: 5-Methylthio-D-ribose 1-phosphate + 7-Deazaadenine = Phosphate + 5'-Deoxy-5'-(methylthio)-7-deazaadenosine
